A compound

## Properties
- Formula: C20H30O6
- Exact mass: 366.2042
- Mol weight: 366.45

## Reactions
- 20-OH-Leukotriene B4 <=> this compound (R04616)

## Pathways
- Arachidonic acid metabolism (map00590)

## Classification
- Lipids > FA  Fatty acyls > FA03 Eicosanoids > FA0302 Leukotrienes

Name of this compound: 20-COOH-Leukotriene B4
KEGG compound C05950
Also called: 20-COOH-LTB4; 20-Carboxy-leukotriene B4; 5,12-Dihydroxy-Delta5,8,11,14-eicosapolyendioic acid

## Cross-references
- PubChem: 8234
- ChEBI: 27562
- LIPIDMAPS: LMFA03020016
- J-GLOBAL: J2.760.808F
